Pkd2-Pkhd1 complex
Mus musculus, CORUM

The study shows that fibrocystin is another partner of PC2, which functionally up-regulates its channel function through KIF3B. Interestingly, although KIF3B directly binds PC2, it has no significant effect on PC2 channel function, indicating that it primarily serves as a linker protein.

Synonyms: Pkd2-FPC complex
Functions: cation transport; ion channel activity; cellular metal ion homeostasis
Disease: PKD2-FPC complex is involved in polycystic kidney disease (PKD).
Cell line: epithelium
Purification: coimmunoprecipitation; pull down
Reference: PMID 17008358

Subunits (2):
- Pkd2 (polycystin 2, transient receptor potential cation channel): Polycystin-2
- Pkhd1 (polycystic kidney and hepatic disease 1): Polycystic kidney and hepatic disease 1
